Reaction: Apoferritin + Fe(3+) = Ferritin
Not balanced or not checked.
Compounds:
- Apoferritin (MNXM10729; chebi:2784)
- Fe(3+) (MNXM1370984; chebi:29034), Fe, charge 3, SMILES [Fe+3]
- Ferritin (MNXM17644; chebi:82594)

The same reaction in each source database:
- ModelSEED: Fe+3 + Apoferritin = Ferritin

Names: R09422

Source identifiers: ModelSEED rxn16259
MetaNetX MNXR173696
